A47934 biosynthetic gene cluster (DoBISCUIT) (part 2 of 3)

strain NRRL 15009

- dpgD ORF15 (A4793_00190, U82965 50222-49419, -): putative enoyl-CoA hydratase. Dpg; 2.1 modification addition of extender units; EC 4.2.1.-
  note: enhances DpgA activity
  PMID 12060705: Assembling the glycopeptide antibiotic scaffold: The biosynthesis of A47934 from Streptomyces toyocaensis NRRL15009. (Proc Natl Acad Sci U S A. , 2002) Curator's comment: Streptomyces toyocaensis NRRL15009由来A47934生合成gene clusterの同定論文。 34のORFsからなるclusterは、A47934の生合成とその調節に必要だと予測される遺伝子をすべて含む。グリコペプチド耐性を担う酵素をコードするORFsも含む。 DpgD: Enhances DpgA activity 配列解析のみ。ORFs 12-15は3,5-dihydroxyphenylglycine(DHPG)生合成で機能すると予想される。 Related Reference ACC O52797 NITE Chlor_00310 PmId PMID 11752437: Glycopeptide antibiotic biosynthesis: enzymatic assembly of the dedicated amino acid monomer (S)-3,5-dihydroxyphenylglycine. (Proc Natl Acad Sci U S A. , 2001) Curator's comment: BLAST id77% Amycolatopsis orientalis (Nocardia orientalis) PCZA361.9 ORF30, dpgDに相当するentry. --- chloroeremomycin産生株A. orientalis NRRL 18098由来dpgA-D(もともとはORFs 27-30としてリストされたもの)を、E. coliで発現・精製し、酵素活性と産物同定の実験に使用している。 DpgAはmalonyl-CoAから3,5-dihydroxyphenylacetyl-CoA(DPA-CoA)とCoASHを産生。DPA-CoAはかろうじて検出できる程度だが、DpgBを追加すると劇的に産生促進された。DpgB単独ではmalonyl-CoAを基質として活性を持たない。DpgA/DpgBによるmalonyl-CoA利用のkcat and Km値測定あり。 DpgBの代わりにDpgDを加えてもDpgA活性に影響はなかったが、DpgA/DpgBにDpgDを加えるとさらに2倍の増加が見られた。 DpgB and DpgDは、β-hydroxy acyl-CoA基質→α,β-enoyl-CoAsへの可逆的dehydrationを触媒するcrotonase superfamilyのメンバーに似ていることから、いくつかのenoyl-CoA and β-hydroxy acyl-CoA基質でテストされた。crotonyl- and β-methylcrotonyl-CoAでのhydratase活性が検出されたが、kcat値が低かったのでこれらは生理学的基質ではない。Dpg生合成では逆反応のdehydratasesとして働き、DPA-SR(R = DpgA or CoA)へのaromatizationを促進するのかもしれない。
- dpgC ORF14 (A4793_00200, U82965 51535-50219, -): 3,5-dihydroxyphenylacetyl-CoA 1,2-dioxygenase. Dpg; 2.1 modification addition of extender units
  note: 3,5-Dihydroxyphenylacetyl-CoA oxygenase
  PMID 12060705: Assembling the glycopeptide antibiotic scaffold: The biosynthesis of A47934 from Streptomyces toyocaensis NRRL15009. (Proc Natl Acad Sci U S A. , 2002) PMID 17507985: Structural basis for cofactor-independent dioxygenation in vancomycin biosynthesis. (Nature. , 2007) PMID 18004875: Substrate recognition and catalysis by the cofactor-independent dioxygenase DpgC. (Biochemistry. , 2007) PMID 18703850: Not so clear on oxygen. Comment on Structural basis for cofactor-independent dioxygenation in vancomycin biosynthesis by Widboom et al. (2007), Nature (London), 447, 342-345. (Acta Crystallogr D Biol Crystallogr. , 2008) Curator's comment: [PMID: 12060705](2002) Streptomyces toyocaensis NRRL15009由来A47934生合成gene clusterの同定論文。 34のORFsからなるclusterは、A47934の生合成とその調節に必要だと予測される遺伝子をすべて含む。グリコペプチド耐性を担う酵素をコードするORFsも含む。 DpgC: 3,5-Dihydroxyphenylacetyl-CoA oxygenase 配列解析のみ。ORFs 12-15は3,5-dihydroxyphenylglycine(DHPG)生合成で機能すると予想される。 --- [PMID: 17507985](2007) DpgCの結晶構造解析。 疎水性ポケットの性質を理解するため、site-directed mutagenesisを用いて4つの疎水性残基を変異させ、活性への影響があることを確認している。 --- [PMID: 18004875](2007) PMID: 17507985と同じグループの別報。結晶構造解析。 DpgCはnonproteinogenic amino acid 3,5-dihydroxyphenylglycineの生合成経路に関与する遺伝子。活性化のためのaccessory cofactorsに依存しないoxygenasesに属する酵素。 基質認識と触媒に関与する残基はArg254, Glu299, Glu189。このORFでも全て保存されている。 cofactor-independent dioxygenase DpgCの基質認識と特異性を示した初めての論文だとしている。 --- [PMID: 18703850](2008) PMID: 17507985の論文に問題があると指摘している。 Related Reference ACC O52812 NITE Chlor_00300 PmId PMID 11752437: Glycopept
- dpgB ORF13 (A4793_00210, U82965 52209-51532, -): putative enoyl-CoA hydratase. Dpg; 2.1 modification addition of extender units
  note: enhances DpgA activity
  PMID 12060705: Assembling the glycopeptide antibiotic scaffold: The biosynthesis of A47934 from Streptomyces toyocaensis NRRL15009. (Proc Natl Acad Sci U S A. , 2002) Curator's comment: Streptomyces toyocaensis NRRL15009由来A47934生合成gene clusterの同定論文。 34のORFsからなるclusterは、A47934の生合成とその調節に必要だと予測される遺伝子をすべて含む。グリコペプチド耐性を担う酵素をコードするORFsも含む。 DpgB: Enhances DpgA activity 配列解析のみ。ORFs 12-15は3,5-dihydroxyphenylglycine(DHPG)生合成で機能すると予想される。 Related Reference ACC O52796 NITE Chlor_00290 PmId PMID 11752437: Glycopeptide antibiotic biosynthesis: enzymatic assembly of the dedicated amino acid monomer (S)-3,5-dihydroxyphenylglycine. (Proc Natl Acad Sci U S A. , 2001) Curator's comment: BLAST id55% Amycolatopsis orientalis (Nocardia orientalis) PCZA361.7 ORF28, dpgBに相当するentry. --- chloroeremomycin産生株A. orientalis NRRL 18098由来dpgA-D(もともとはORFs 27-30としてリストされたもの)を、E. coliで発現・精製し、酵素活性と産物同定の実験に使用している。 DpgAはmalonyl-CoAから3,5-dihydroxyphenylacetyl-CoA(DPA-CoA)とCoASHを産生。DPA-CoAはかろうじて検出できる程度だが、DpgBを追加すると劇的に産生促進された。DpgB単独ではmalonyl-CoAを基質として活性を持たない。DpgA/DpgBによるmalonyl-CoA利用のkcat and Km値測定あり。 DpgBの代わりにDpgDを加えてもDpgA活性に影響はなかったが、DpgA/DpgBにDpgDを加えるとさらに2倍の増加が見られた。 DpgB and DpgDは、β-hydroxy acyl-CoA基質→α,β-enoyl-CoAsへの可逆的dehydrationを触媒するcrotonase superfamilyのメンバーに似ていることから、いくつかのenoyl-CoA and β-hydroxy acyl-CoA基質でテストされた。crotonyl- and β-methylcrotonyl-CoAでのhydratase活性が検出されたが、kcat値が低かったのでこれらは生理学的基質ではない。Dpg生合成では逆反応のdehydratasesとして働き、DPA-SR(R = DpgA or CoA)へのaromatizationを促進するのかもしれない。
- dpgA ORF12 (A4793_00220, U82965 53393-52221, -): polyketide synthase. type III PKS Dpg; 1.1 PKS
  note: 3,5-Dihydroxyphenylacetyl-CoA synthetase
  modules and substrates: B1
  domain order (lower case is inactive): CHS
  PMID 12060705: Assembling the glycopeptide antibiotic scaffold: The biosynthesis of A47934 from Streptomyces toyocaensis NRRL15009. (Proc Natl Acad Sci U S A. , 2002) Curator's comment: Streptomyces toyocaensis NRRL15009由来A47934生合成gene clusterの同定論文。 34のORFsからなるclusterは、A47934の生合成とその調節に必要だと予測される遺伝子をすべて含む。グリコペプチド耐性を担う酵素をコードするORFsも含む。 DpgA: 3,5-Dihydroxyphenylacetyl-CoA synthase 配列解析のみ。ORFs 12-15は3,5-dihydroxyphenylglycine(DHPG)生合成で機能すると予想される。 Related Reference ACC Q939X3 NITE Balhi_00320 PmId PMID 11495926: A polyketide synthase in glycopeptide biosynthesis: the biosynthesis of the non-proteinogenic amino acid (S)-3,5-dihydroxyphenylglycine. (J Biol Chem. , 2001) Curator's comment: BLAST id74% Amycolatopsis balhimycina_dpgA Dihydroxyphenylacetic acid synthase balhimycinのaglycone構成アミノ酸(S)-3,5-dihydroxyphenylglycine(Dpg)の生合成についての報告。 Dpg生合成のためのPKSとしてdpgAを同定。dpgA mutant株はbalhimycin産生を廃止するが、3,5-dihydroxyphenylacetic acidの補充によって回復する。 DpgAを異種性発現したS. lividans株は、新たに3,5-dihydroxyphenylacetic acidを産生。 DpgA発現S. lividansの培養抽出液と放射性基質を用いて活性を測定。基質としてmalonyl-CoAのみを使用し、単独で3,5-dihydroxyphenylacetic acidを合成することが実証された。 dpgAは3つの下流遺伝子(dpgB-D)とオペロン様構造を形成する。4つの遺伝子すべての異種性同時発現は、S. lividansでの3,5-dihydroxyphenylglyoxylic acidの蓄積を導いた。 ACC O52795 NITE Chlor_00280 PmId PMID 11752437: Glycopeptide antibiotic biosynthesis: enzymatic assembly of the dedicated amino acid monomer (S)-3,5-dihydroxyphenylglycine. (Proc Natl Acad Sci U S A. , 2001) PMID 12240210: Biosynthesis of the vancomycin group of antibiotics: c
- hpgT ORF11 (A4793_00230, U82965 54897-53539, -): putative aminotransferase. Hpg Dpg; 2.1 modification addition of extender units; EC 2.6.1.-
  note: p-Hydroxy- and 3,5-dihydroxyphenylglycineaminotransferase
  PMID 12060705: Assembling the glycopeptide antibiotic scaffold: The biosynthesis of A47934 from Streptomyces toyocaensis NRRL15009. (Proc Natl Acad Sci U S A. , 2002) Curator's comment: Streptomyces toyocaensis NRRL15009由来A47934生合成gene clusterの同定論文。 34のORFsからなるclusterは、A47934の生合成とその調節に必要だと予測される遺伝子をすべて含む。グリコペプチド耐性を担う酵素をコードするORFsも含む。 HpgT: p-Hydroxy- and 3,5-dihydroxyphenylglycine aminotransferase 配列解析のみ。ORFs 8-11は4-hydroxyphenylglycine(HPG)生合成で機能すると予想される。 Related Reference ACC Q939Y4 NITE Balhi_00210 PmId PMID 11495926: A polyketide synthase in glycopeptide biosynthesis: the biosynthesis of the non-proteinogenic amino acid (S)-3,5-dihydroxyphenylglycine. (J Biol Chem. , 2001) Curator's comment: BLAST id50% Amycolatopsis balhimycina_pgat Phenylglycine amino transferase balhimycinのaglycone構成アミノ酸(S)-3,5-dihydroxyphenylglycine(Dpg)の生合成についての報告。 DpgA, DpgB, DpgC, and DpgDによって産生される3,5-dihydroxyphenylglyoxylic acidにアミノ基を転移してDpgをもたらすtransaminase geneとしてpgatを調査。pgatは、chloroeremomycin生合成gene clusterの4-hydroxyphenylglycine (Hpg) aminotransferase gene hpgTに相当する。 in-frame deletionでPgatを不活化したmutant株JR1は、抗菌活性のある化合物を産生せず、3,5-dihydroxyphenylglyoxylic acidをwild株の10倍多く蓄積した。よってPgatはDpg生合成に関与する。 また、mutant株JR1はHpg と Dpgの両方の補充でのみbalhimycin産生を回復したので、Hpg と Dpgの生合成に関与する二重機能が想定される。 ACC O52815 NITE Chlor_00180 PmId PMID 11137816: Biosynthesis of L-p-hydroxyphenylglycine, a non-proteinogenic amino acid constituent of peptide antibiotics. (Chem Biol. , 2000) Curator's comment: BLAST id49% Amycolatopsis orie
- pdh ORF10 (A4793_00240, U82965 56213-55059, -): putative prephenate dehydrogenase. Hpg; 2.1 modification addition of extender units; EC 1.3.1.-
  note: Prephenate dehydrogenase
  PMID 12060705: Assembling the glycopeptide antibiotic scaffold: The biosynthesis of A47934 from Streptomyces toyocaensis NRRL15009. (Proc Natl Acad Sci U S A. , 2002) Curator's comment: Streptomyces toyocaensis NRRL15009由来A47934生合成gene clusterの同定論文。 34のORFsからなるclusterは、A47934の生合成とその調節に必要だと予測される遺伝子をすべて含む。グリコペプチド耐性を担う酵素をコードするORFsも含む。 Pdh: Prephenate dehydrogenase 配列解析のみ。ORFs 8-11は4-hydroxyphenylglycine(HPG)生合成で機能すると予想される。 Related Reference ACC Q04983 PmId PMID 7916685: ( , ) Curator's comment: BLAST id31% Zymomonas mobilis subsp. mobilis_tyrC Protein TyrC Alternative name(s): Arogenate dehydrogenase(ADH,EC 1.3.1.43) Prephenate dehydrogenase(PDH,EC 1.3.1.12) Cyclohexadienyl dehydrogenase E.coliでtyrCを発現させ、精製し、分子量や活性など見ている。ADHとPDHの活性の割合は3:1で、これらの活性は分離できない。N末にNAD+ binding domainあり。 B. subtilisやS. cerevisiaeのPDH、E.coliやE.herbicolaのbifunctional T-proteinsとはアミノ酸配列の相同性は低い。 tyrosineによるfeedback阻害は受けない。 Family/Domain FD IPR003099 Curator's comment: [IPR003099] Prephenate dehydrogenase (Domain) Molecular Function GO:0004665 prephenate dehydrogenase (NADP+) activity GO:0008977 prephenate dehydrogenase activity
- hmaS ORF9 (A4793_00250, U82965 56388-57497, +): putative 4-hydroxymandelate synthase. Hpg; 2.1 modification addition of extender units; EC 1.13.11.46
  note: p-Hydroxymandelate synthetase
  PMID 12060705: Assembling the glycopeptide antibiotic scaffold: The biosynthesis of A47934 from Streptomyces toyocaensis NRRL15009. (Proc Natl Acad Sci U S A. , 2002) Curator's comment: Streptomyces toyocaensis NRRL15009由来A47934生合成gene clusterの同定論文。 34のORFsからなるclusterは、A47934の生合成とその調節に必要だと予測される遺伝子をすべて含む。グリコペプチド耐性を担う酵素をコードするORFsも含む。 HmaS: p-Hydroxymandelate synthetase 配列解析のみ。ORFs 8-11は4-hydroxyphenylglycine(HPG)生合成で機能すると予想される。 Related Reference ACC O52791 NITE Chlor_00220 PmId PMID 11137816: Biosynthesis of L-p-hydroxyphenylglycine, a non-proteinogenic amino acid constituent of peptide antibiotics. (Chem Biol. , 2000) PMID 18215022: Two roads diverged: the structure of hydroxymandelate synthase from Amycolatopsis orientalis in complex with 4-hydroxymandelate. (Biochemistry. , 2008) Curator's comment: BLAST id68% Amycolatopsis orientalis 4-hydroxymandelate synthase (EC:1.13.11.46) --- [PMID: 11137816](2000) L-p-hydroxyphenylglycine(Hpg)はvancomycinグループの抗生物質のaglyconeで構造的役割をする。L-p-hydroxyphenylglycineを生合成する経路に提唱された酵素の特徴づけを、chloroeremomycin生合成gene clusterのタンパクで確認している。 ORF21のアミノ酸配列は、酸化的チロシン分解の際にp-hydroxyphenylpyruvate → homogentisateへの変換を触媒するp-hydroxyphenylpyruvate dioxygenasesに似ている。 ORF21をN末His-tag付きapo型タンパクとして精製。過剰FeCl2でpreincubationすることでholo型を再構成し実験に使用している。このholo酵素は反応液中アスコルビン酸により活性型となる。 holo-ORF21は、p-hydroxyphenylpyruvate → p-hydroxymandelateへの変換を触媒することをHPLCで確認。L-p-hydroxyphenylglycine生合成経路の次の酵素ORF22(Hmo)とのin situ couplingにより、ベンジル位でのhydroxylateは立体特異的で、L-p-hydroxymandelateが得られることも
- hmo ORF8 (A4793_00260, U82965 57481-58581, +): putative 4-hydroxymandelate oxidase. Hpg; 2.1 modification addition of extender units; EC 1.1.3.46
  note: p-hydroxymandelate oxidase
  PMID 12060705: Assembling the glycopeptide antibiotic scaffold: The biosynthesis of A47934 from Streptomyces toyocaensis NRRL15009. (Proc Natl Acad Sci U S A. , 2002) Curator's comment: Streptomyces toyocaensis NRRL15009由来A47934生合成gene clusterの同定論文。 34のORFsからなるclusterは、A47934の生合成とその調節に必要だと予測される遺伝子をすべて含む。グリコペプチド耐性を担う酵素をコードするORFsも含む。 Hmo: p-Hydroxymandelate oxidase 配列解析のみ。ORFs 8-11は4-hydroxyphenylglycine(HPG)生合成で機能すると予想される。 Related Reference ACC O52792 NITE Chlor_00230 PmId PMID 11137816: Biosynthesis of L-p-hydroxyphenylglycine, a non-proteinogenic amino acid constituent of peptide antibiotics. (Chem Biol. , 2000) PMID 12240298: Characterisation of a hydroxymandelate oxidase involved in the biosynthesis of two unusual amino acids occurring in the vancomycin group of antibiotics. (Chem Commun (Camb). , 2001) Curator's comment: BLAST id64% Amycolatopsis orientalis PCZA361.2 --- [PMID: 11137816](2000) L-p-hydroxyphenylglycine(Hpg)はvancomycinグループの抗生物質のaglyconeで構造的役割をする。L-p-hydroxyphenylglycineを生合成する経路に提唱された酵素の特徴づけを、chloroeremomycin生合成gene clusterのタンパクで確認している。 Hmo(ORF22)をmaltose binding protein (MBP)とのfusion proteinとしてクローニングし、活性測定に使用。反応産物はHPLCのretention timeの一致で判断されている。 Hmoにより、D,L-p-hydroxymandelateの半分がp-hydroxybenzoylformateへと変換された。 D- and L-mandelateを基質とすると、L-mandelateのみがbenzoylformateへと変換された。 以上から拡大解釈して、Hmoの基質にL-p-hydroxymandelateを割り当てた。 p-hydroxyphenylpyruvateはHmoによって変換されず、HmaS(ORF21)とHmoの両方があるときにp-hydroxybenzoylformateまで変換された。この論文で、HmaSはp-hydroxyphenylpyruvate → p-hydroxymande
- staQ ORF7 (A4793_00270, U82965 59689-58703, -): putative transcriptional regulator. 4.1 transcriptional regulator
  note: transcriptional regulator
  PMID 12060705: Assembling the glycopeptide antibiotic scaffold: The biosynthesis of A47934 from Streptomyces toyocaensis NRRL15009. (Proc Natl Acad Sci U S A. , 2002) Curator's comment: Streptomyces toyocaensis NRRL15009由来A47934生合成gene clusterの同定論文。 34のORFsからなるclusterは、A47934の生合成とその調節に必要だと予測される遺伝子をすべて含む。グリコペプチド耐性を担う酵素をコードするORFsも含む。 StaQ: Transcriptional regulator 配列解析のみ。 Related Reference ACC Q7WZ87 NITE A4092_00100 PmId PMID 17873036: Phosphate-controlled regulator for the biosynthesis of the dalbavancin precursor A40926. (J Bacteriol. , 2007) PMID 25986904: Two Master Switch Regulators Trigger A40926 Biosynthesis in Nonomuraea sp. Strain ATCC 39727. (J Bacteriol. , 2015) Curator's comment: BLAST id57% Nonomuraea sp. ATCC 39727_dbv4 Putative regulator StrR family --- [PMID: 17873036](2007) dalbavancinの前駆体であるグリコペプチドA40926の生合成gene(dbv) clusterでコードされるDbv4は、putative helix-turn-helix DNA-binding motifを示し、S. griseusにおいてstreptomycin生合成のtranscriptional activatorであるStrRと配列が似ている。 dbv14-dbv8 and dbv30-dbv35 operonsとdbv4の発現は、リン酸によってnegativeに影響されることがRT-PCR と real-time RT-PCRにより確認された。 Dbv4をN末His-tagタンパクとして発現、精製。Dbv4とDbv4 ortholog Bbrは、dbv14 and dbv30のpromotersに結合したが、dbv4の上流には結合しなかった。また、Dbv4はbal clusterにある5つのBbr binding sitesのうち2つ(bbr, oxyA)に結合した。 よって、リン酸が調節するregulator Dbv4は、A40926生合成で2つの重要なステップ(3,5-dihydroxyphenylglycine生合成とheptapeptide骨格での仕立て反応)を支配する。 --- [PMID: 25986904](2015) dbv clusterにあるregulatory genes dbv3, dbv4, dbv6についての調査。 これら遺伝子の転写は、培地でのA40926検出よりずっと早くから増加される。最も増えるのはdbv4。 dbv3
- staP ORF6 (A4793_00280, U82965 61050-62138, +): teicoplanin resistance protein. 4.4 resistance
  note: putative membrane protein
  PMID 12060705: Assembling the glycopeptide antibiotic scaffold: The biosynthesis of A47934 from Streptomyces toyocaensis NRRL15009. (Proc Natl Acad Sci U S A. , 2002) PMID 22232274: A novel membrane protein, VanJ, conferring resistance to teicoplanin. (Antimicrob Agents Chemother. , 2012) Curator's comment: [PMID: 12060705](2002) Streptomyces toyocaensis NRRL15009由来A47934生合成gene clusterの同定論文。 34のORFsからなるclusterは、A47934の生合成とその調節に必要だと予測される遺伝子をすべて含む。グリコペプチド耐性を担う酵素をコードするORFsも含む。 StaP: Putative membrane protein 配列解析のみ。staPは割り当て機能のない推定膜タンパクをコードする。 --- [PMID: 22232274](2012) S. coelicolor vanJ homologであるstaPを、ありうるスタートコドンの最長配列で、S. coelicolorのΔvanJ, ΔvanHAX, ΔvanRS mutant株において過剰発現すると、恒常的にvanJが発現されているものに匹敵するレベルのteicoplanin耐性を与えた。 Related Reference ACC Q9XAL0 PmId PMID 22232274: A novel membrane protein, VanJ, conferring resistance to teicoplanin. (Antimicrob Agents Chemother. , 2012) Curator's comment: BLAST id65% Streptomyces coelicolor_SCO3592 Putative membrane protein --- [PMID: 15130128](2004) 誘導性で高レベルなvancomycin耐性を与えるvanSRJKHAXの特徴づけ。 VanJのN末には3つの膜貫通ドメインが予測される。 vanJ mutantは他のgenesに比べてあまりvancomycin感受性にならない。 --- [PMID: 22232274](2012) S. coelicolorは、vancomycin と teicoplanin の両者への耐性を与えるvanRSJKHAX gene clusterを所有する。vancomycinへの耐性はvanKHAXによってコードされる酵素により媒介され、VanJは単独でteicoplanin耐性を与える。 VanJはteicoplanin様抗生物質(ristocetin と A47934)と様々な半合成teicoplanin誘導体への耐性も与えるが、vancomycin様構造の抗生物質や半合成誘導体には一般的に耐性を与えない。 vanJ homologであっても、SCO2255, SCO7017, SAV5946の過剰発現ではteicoplanin耐性を与えなかったので、vanJ and staP orthol
- staO vanK ORF5 (A4793_00290, U82965 62227-63393, +): putative glycyltransferase. 4.4 resistance
  note: FemABX homolog
  PMID 12060705: Assembling the glycopeptide antibiotic scaffold: The biosynthesis of A47934 from Streptomyces toyocaensis NRRL15009. (Proc Natl Acad Sci U S A. , 2002) Curator's comment: Streptomyces toyocaensis NRRL15009由来A47934生合成gene clusterの同定論文。 34のORFsからなるclusterは、A47934の生合成とその調節に必要だと予測される遺伝子をすべて含む。グリコペプチド耐性を担う酵素をコードするORFsも含む。 StaO: FemABX homologue 配列解析のみ。staOは、pentaglycine intermuramyl chain peptideの産生を担うfemABX familyに高い相同性のあるタンパクをコードする。 Related Reference ACC Q9XAK9 PmId Curator's comment: BLAST id79% Streptomyces coelicolor_SCO3593 Uncharacterized protein --- [PMID: 15130128](2004) 誘導性で高レベルなvancomycin耐性を与えるvanSRJKHAXの特徴づけ。 VanKはこの株においてvancomycin耐性に必須である。 --- [PMID:15632111](2005) 同じグループによる続報。 VanKは、D-Ala-D-Alaの代わりにD-Ala-D-Lacを含むペプチドグリカン前駆体を基質として、stem pentapeptideに分枝アミノ酸(Gly)を付加する。 通常のD-Ala-D-Alaを含む前駆体を基質とするFemXはD-Ala-D-Lacを含む前駆体を基質として認識できないため、vancomycin耐性が誘導されたとき、VanKの存在は細胞壁合成のために必須となる。
- murX ORF4 (A4793_00300, U82965 64746-63406, -): putative UDP-N-acetylmuramoyl-tripeptide--D-alanyl-D-lactate ligase. 4.4 resistance
  note: D-alanine:D-alanine adding enzyme; similar to E. coli MurF protein, a D-alanine:D-alanine adding enzyme; similar to E. coli MurF protein
  PMID 12060705: Assembling the glycopeptide antibiotic scaffold: The biosynthesis of A47934 from Streptomyces toyocaensis NRRL15009. (Proc Natl Acad Sci U S A. , 2002) Curator's comment: [PMID: 12060705](2002) Streptomyces toyocaensis NRRL15009由来A47934生合成gene clusterの同定論文。 34のORFsからなるclusterは、A47934の生合成とその調節に必要だと予測される遺伝子をすべて含む。グリコペプチド耐性を担う酵素をコードするORFsも含む。 MurX: D-Ala-D-Ala adding enzyme 配列解析のみ。 Related Reference ACC Q70B07 NITE Teicp2_00100 PmId PMID 15500981: Glycopeptide resistance determinants from the teicoplanin producer Actinoplanes teichomyceticus. (FEMS Microbiol Lett. , 2004) Curator's comment: BLAST id78% Actinoplanes teichomyceticus_tcp1 UDP-N-acetylmuramoyl-tripeptide--D-alanyl-D-alanine ligase [DoBISCUIT]UDP-N-acetylmuramoyl-tripeptide--D-alanyl-D-lactate ligase house-keeping murF(murF1)と、tcp clusterに含まれるmurF(murF2 =tcp ORF1に相当)について調査。 UDP-N-acetyl-muramyl-L-Ala-D-Glu-D-Lysへ、MurF1はD-Ala-D-Ala または D-Ala-D-Lacを付加できるが、MurF2はD-Ala-D-Lacのみに低い活性がある。 7つのtcp genes(tcp1-7に相当)を導入されたS. coelicolorは、teicoplaninとA40926への耐性を獲得した。
- vanHst ORF3 (A4793_00310, U82965 64874-65866, +): D-lactate dehydrogenase. 4.4 resistance
  note: VanHst
  PMID 10387095: Molecular mechanism of VanHst, an alpha-ketoacid dehydrogenase required for glycopeptide antibiotic resistance from a glycopeptide producing organism. (Biochemistry. , 1999) PMID 12060705: Assembling the glycopeptide antibiotic scaffold: The biosynthesis of A47934 from Streptomyces toyocaensis NRRL15009. (Proc Natl Acad Sci U S A. , 2002) Curator's comment: [PMID: 12060705](2002) Streptomyces toyocaensis NRRL15009由来A47934生合成gene clusterの同定論文。 34のORFsからなるclusterは、A47934の生合成とその調節に必要だと予測される遺伝子をすべて含む。グリコペプチド耐性を担う酵素をコードするORFsも含む。 VanHst: Lactate dehydrogenase clusterの5'末端にあるvanHst, vanAst, vanXstは抗生物質耐性遺伝子で、これらはペプチドグリカン層のD-Ala-D-AlaをD-Ala-D-lactateに変換してA47934にホスト耐性を与えるのに必要十分である。実験については以下の論文を引用している。 --- [PMID: 10387095](1999) abstract vancomycin耐性酵素VanHはalpha-ketoacid dehydrogenaseであり、pyruvateをdepsipeptide D-alanine-D-lactateの合成に必要なD-lactateへと立体特異的に還元する。 Streptomyces toyocaensis NRRL 15009由来 VanH homologue VanHstがE.coliで過剰発現、精製され、その基質特異性とメカニズムがsteady-state kinetic methods と site-directed mutagenesisによって探索された。 VanHstはpyruvate還元で高く効率的で、VRE由来VanHよりも制限されたalpha-ketoacid基質特異性を持つ。NADPHを好むVRE由来VanHと異なり、NADH and NADPHの間の優先度を示さない。 触媒や結合に関する残基も示されている。 Related Reference ACC Q05709 PmId PMID 1931965: ( , ) PMID 1503450: ( , ) PMID 9605319: ( , ) Curator's comment: BLAST id57% Enterococcus faecium BM4147_vanH D-specific alpha-keto acid dehydrogenase (EC 1.1.1.-) --- [PMID: 1931965](1991) abstract VanHをD-specific alpha-keto acid dehydrogenaseとして特徴づけし、Leuconostoc mesenteroides and L
- vanAst ddlM ORF2 (A4793_00320, U82965 65854-66894, +): D-alanine--D-lactate ligase. 4.4 resistance; EC 6.1.2.1
  PMID 9177243: D-Ala-D-Ala ligases from glycopeptide antibiotic-producing organisms are highly homologous to the enterococcal vancomycin-resistance ligases VanA and VanB. (Proc Natl Acad Sci U S A. , 1997) PMID 12060705: Assembling the glycopeptide antibiotic scaffold: The biosynthesis of A47934 from Streptomyces toyocaensis NRRL15009. (Proc Natl Acad Sci U S A. , 2002) Curator's comment: [PMID: 9177243](1997) 2つのglycopeptide産生生物 ・vancomycinを産生するAmycolatopsis orientalis C329.2から部分的なddlN ・A47934を産生するStreptomyces toyocaensis NRRL 15009から完全なddlM をクローニング。 glycopeptide感受性のS. lividans 1326へddlMをクローニングし、無細胞抽出液でligase活性を測定。DdlMはVanAのように、D-Ala-D-Lac生合成のできるdepsipeptide synthaseであった。 しかしS.lividansでのddlM geneの存在は、A47934 or vancomycin耐性(0.5μg/ml)を与えなかった。これはたぶん、内在性S.lividans D-Ala-D-Alaを切断するためのVanX類似体が必要だからである。 --- [PMID: 12060705](2002) Streptomyces toyocaensis NRRL15009由来A47934生合成gene clusterの同定論文。 34のORFsからなるclusterは、A47934の生合成とその調節に必要だと予測される遺伝子をすべて含む。グリコペプチド耐性を担う酵素をコードするORFsも含む。 VanAst(旧 DdlM): D-Ala-D-lactate ligase D-Ala-D-lactate ligaseをコードするvanAstを挿入不活化した株ではA47934に対する耐性が失われ、A47934産生が16h以上遅れた。 vancomycin産生株A. orientalis C329.2由来vanHAX clusterの取り込みでA47934耐性は回復した。 clusterの5'末端にあるvanHst, vanAst, vanXstは抗生物質耐性遺伝子で、これらはペプチドグリカン層のD-Ala-D-AlaをD-Ala-D-lactateに変換してA47934にホスト耐性を与えるのに必要十分である。 Related Reference ACC Q9S611 PmId PMID 9791137: ( , ) Curator's comment: BLAST id73% Amycolatopsis orientalis C329.2_ddlN(ddl, vanA) D-alanine--D-alanine ligase (EC 6.3.2.4) ←HAMAP由来 Vancomycin耐性腸球菌は、D-ala